exoenzyme T (exoT, PA0044)

Organism: Pseudomonas aeruginosa PAO1
Location: Extracellular
General function: pathogenesis
Specific function: GTPase activator activity